Organism: Homo sapiens

Regulation collected from pathway and interaction resources:
E2F4 (Transcription factor E2F4) regulates transcription of [this gene product] [HTRIdb, JASPAR, ReMap, DoRothEA confidence C; PMID 17531812]
FOXP3 (Forkhead box protein P3) regulates transcription of [this gene product] [HTRIdb; PMID 20554955]
Binding partners, no direction known: CTBP1 [HINT, Lit-BM-17; PMID 31041561, 33961781, 24722188, 26186194]; CTBP2 [HINT, IntAct; PMID 35271311, 25416956]

Intercellular roles and location: intracellular

Target: NOL4L
Identifier: Q96MY1
Protein name: Nucleolar protein 4-like